One subsystem of iMM1415, a genome-scale metabolic model of Mus musculus: 11 reactions and 20 genes.

1. 3-hydroxyisobutyryl-CoA hydrolase, EC 3.1.2.4
   3-Hydroxypropionyl-CoA + H2O => 3-Hydroxypropanoate + Coenzyme A + H+  (cytosol)
   Genes: Hibch or Hibch

2. Aspartate 1-decarboxylase, EC 4.1.1.15, 4.1.1.11
   L-Aspartate + H+ => Beta-Alanine + CO2  (cytosol)
   Genes: Gad1 or Gad1

3. Beta-Aminopropion aldehyde:NAD+ oxidoreductase (m)
   Beta-Aminopropion aldehyde + H2O + Nicotinamide adenine dinucleotide => Beta-Alanine + 2 H+ + Nicotinamide adenine dinucleotide - reduced  (mitochondria)
   Genes: Aldh4a1 or Aldh2 or Aldh4a1 or Aldh1b1

4. 3-Aminopropanoate:2-oxoglutarate aminotransferase (m), EC 2.6.1.55, 2.6.1.19
   2-Oxoglutarate + Beta-Alanine <=> L-Glutamate + Malonate semialdehyde  (mitochondria)
   Genes: Abat or Abat

5. Nalpha-(beta-alanyl)-L-histidine hydrolase IR
   L-Carnosine + H2O => Beta-Alanine + L-Histidine  (cytosol)
   Genes: Cndp1

6. 3-Hydroxypropionyl-CoA hydro-lyase, mitochondria, EC 4.2.1.17, 4.2.1.116
   H2O + Propenoyl-CoA => 3-Hydroxypropionyl-CoA  (mitochondria)
   Genes: Echs1 or (Hadha and Hadhb) or Auh

7. Propenoyl-CoA hydrolase (x), EC 4.2.1.17, 4.2.1.116
   H2O + Propenoyl-CoA => 3-Hydroxypropionyl-CoA  (peroxisome/glyoxysome)
   Genes: Ehhadh

8. Spermidine:(acceptor) oxidoreductase
   H2O + O2 + Spermidine => 1 3 Diaminopropane C3H12N2 + 4-Aminobutanal + Hydrogen peroxide  (cytosol)

9. 1,3-Diaminopropane:oxygen oxidoreductase (deaminating)
   1 3 Diaminopropane C3H12N2 + H2O + O2 => Beta-Aminopropion aldehyde + Hydrogen peroxide + Ammonium  (cytosol)
   Genes: Aoc3 or Aoc1 or Aoc2 or Aoc2

10. Beta-Aminopropion aldehyde NAD+ oxidoreductase
   Beta-Aminopropion aldehyde + H2O + Nicotinamide adenine dinucleotide => Beta-Alanine + 2 H+ + Nicotinamide adenine dinucleotide - reduced  (cytosol)
   Genes: Aldh1a2 or Aldh7a1 or Aldh1a1 or Aldh3a2 or Aldh1a2 or Aldh9a1 or Aldh1a2

11. Aminobutyraldehyde dehydrogenase, EC 1.2.1.19, 1.2.1.3, 1.2.1.-
   4-Aminobutanal + H2O + Nicotinamide adenine dinucleotide => 4-Aminobutanoate + 2 H+ + Nicotinamide adenine dinucleotide - reduced  (cytosol)
   Genes: Aldh9a1

Subsystem: beta-Alanine metabolism